Compound: 3-Hydroxy-5-iodo-2-methoxyorsellinate-[acp]
KEGG compound C21346

[Properties]
  Formula: C9H8IO4SR

[Reactions]
  5-Iodo-2-methoxyorsellinate-[acp] <=> 3-Hydroxy-5-iodo-2-methoxyorsellinate-[acp] (R11415, EC 1.14.-.-)
  S-Adenosyl-L-methionine + 3-Hydroxy-5-iodo-2-methoxyorsellinate-[acp] <=> S-Adenosyl-L-homocysteine + 5-Iodo-2,3-dimethoxyorsellinate-[acp] (R11416, EC 2.1.1.-)

[Pathways]
  Biosynthesis of enediyne antibiotics (map01059)
  Metabolic pathways (map01100)
  Biosynthesis of secondary metabolites (map01110)

[Modules]
  Calicheamicin biosynthesis, calicheamicinone => calicheamicin (M00833)
  Calicheamicin orsellinate moiety biosynthesis, malonyl-CoA => orsellinate-ACP => 5-iodo-2,3-dimethoxyorsellinate-ACP (M00834)

[Cross-references]
  PubChem: 319902585
